6-deoxyglucose
Sus scrofa, Comparative Toxicogenomics Database, MeSH C037904

Effects on cell and tissue processes:
- [Bungarotoxins affects metabolic process] which results in decreased abundance of 6-deoxyglucose, in Serum (PMID 34343594)
